Automatic matches of the figure's words to Homo sapiens gene names (unchecked): ALDH5A1, ALDH1A2, ADHFE1, ALDH1A1, ALDH3A2, ALDH1A3, ALDH3B1, ALDH7A1, ADH5, ADH1C, ADH1B, ALDH3A1, ALDH9A1, ADH7, ADH6, ALDH2, ADH4, ADH1A

Caption: The pathway of ethanol metabolism. Ethanol is metabolized into acetaldehyde by alcohol dehydrogenase (ADH) and the microsomal enzyme cytochrome P450 2E1 (CYP2E1). The ADH enzyme reaction is the main ethanol metabolic pathway involving an intermediate carrier of electrons, namely, nicotinamide adenine dinucleotide (NAD+). Acetaldehyde is rapidly metabolized by aldehyde dehydrogenase (ALDH) in the mitochondria to acetate and NADH. And acetate is eventually metabolized in the muscle to carbon dioxide and water.
Paper: The Effect of Inflammatory Cytokines in Alcoholic Liver Disease. Hideto Kawaratani, et al. Mediators Inflamm. 2013;2013:495156. PMC3872233, Figure 3
Pathway figure: Pathway of ethanol metabolism
